Type: synthetic organic

Targets:
kinase insert domain receptor [KDR] (inhibitor, inhibition; human; PMID 30878834)
programmed cell death 1 ligand 1 (inhibitor, binding; human; PMID 30878834)

Ligand: compound T.14